Organism: Homo sapiens
Source: CellChatDB v2

Ligand -> receptor pairs (+ joins subunits):
- VSIR -> IGSF11 (cell-cell contact; KEGG: hsa04514)

Ligand-side genes: VSIR (V-type immunoglobulin domain-containing suppressor of T-cell activation)
Receptor genes: IGSF11 (Immunoglobulin superfamily member 11)

Signalling family: VISTA signalling